Pathway: lipid IV(A) biosynthesis
Organism: Campylobacter curvus (strain 525.92)

Class: Glycolipid biosynthesis

Sub-pathway: lipid IV(A) from (3R)-3-hydroxytetradecanoyl-[acyl-carrier-protein] and UDP-N-acetyl-alpha-D-glucosamine
Step 1 of 6: Acyl-[acyl-carrier-protein]--UDP-N-acetylglucosamine O-acyltransferase, gene lpxA (Ccur92_02360), UniProt A7GWE8, EC 2.3.1.129
  a (3R)-hydroxyacyl-[ACP] + UDP-N-acetyl-alpha-D-glucosamine = a UDP-3-O-[(3R)-3-hydroxyacyl]-N-acetyl-alpha-D-glucosamine + holo-[ACP] [RHEA:67812]
  Location: Cytoplasm
  Evidence for the pathway: by sequence model
Step 2 of 6: UDP-3-O-acyl-N-acetylglucosamine deacetylase, gene lpxC (Ccur92_14830), UniProt A7GZZ5, EC 3.5.1.108
  a UDP-3-O-[(3R)-3-hydroxyacyl]-N-acetyl-alpha-D-glucosamine + H2O = a UDP-3-O-[(3R)-3-hydroxyacyl]-alpha-D-glucosamine + acetate [RHEA:67816]
  Cofactors: Zn(2+)
  Evidence for the pathway: by sequence model
